MNXR106800: diphosphate:glycerol 1-phosphotransferase

Reaction: diphosphate + glycerol = H(+) + sn-glycerol 1-phosphate + phosphate
Mass and charge balanced.
EC numbers: 2.7.1.79 (diphosphate--glycerol phosphotransferase)

The same reaction in each source database:
- KEGG R01044 (diphosphate:glycerol 1-phosphotransferase): Diphosphate + Glycerol <=> Orthophosphate + sn-Glycerol 1-phosphate
- ModelSEED rxn39280 (diphosphate:glycerol 1-phosphotransferase): PPi + Glycerol = Phosphate + H+ + DL-Glyceryl 1-phosphate
